Pathway figure: Targeting EGFR signalling in chronic lung disease: therapeutic challenges and opportunities
Paper: Targeting EGFR signalling in chronic lung disease: therapeutic challenges and opportunities. Sabari Vallath, et al. Eur Respir J. ;44(2):513-522. PMC4209854, FIGURE 3

Caption: Three strategies are used to antagonise aberrant EGFR signalling. First, monoclonal antibodies bind the extracellular domain of epidermal growth factor (EGF) receptors and prevent endogenous ligand engagement, thereby attenuating downstream pathway activation (cetuximab and trastuzumab). Secondly, small molecule tyrosine kinase inhibitors target the intracellular portion of EGF receptors; in the absence of kinase activity EGFR autophosphorylation and downstream signalling is inhibited (erlotinib, gefitinib, lapatinib, HKI-272 and BIBW-2948). Finally, small molecule inhibitors which target specific downstream EGFR signalling pathway components have also been developed and may exhibit clinical efficacy in chronic respiratory disease (ARRY-142886, PX-866, rapamycin, SDZ RAD, everolimus, ruxolitinib, perifosine, selumetinib and sorafenib). PI3K: phosphatidylinositol-3-kinase; PIP3: phosphatidylinositol (3,4,5)-triphosphate; Akt: protein kinase B; GSK3: glycogen synthase kinase 3; mTOR: mammalian target of rapamycin; MEK: MAPK kinase; ERK: extracellular signal-regulated kinase; JAK: Janus kinase; STAT: signal transducer and activator of transcription.
